Organism: Frankineae/Propionibacterineae/Pseudonocardiaceae
Source: RegPrecise 3
Regulator type: Transcription factor
Regulation mode: repressor
Genomes: Nocardioides sp. JS614 (8 genes); Propionibacterium acnes KPA171202 (8 genes); Saccharopolyspora erythraea NRRL 2338 (4 genes)
Most common sites: CCTGAACGGCGTTCAGG, CCTGAACGCCGTTCAGG, CCTGAACGGTGGTCAGG, CCTGACCACCGTTCAGG, CCTGAACGCTGTTCAGG, CCTGAACACTGTTCAAG

Regulated gene orthologs, most conserved first:
- bioQ (Biotin repressor, TetR family): 3 of 3 genomes (Noca_3348, PPA1406, SACE_4682)
- bioB (Biotin synthase (EC 2.8.1.6)): 3 of 3 genomes (Noca_3415, PPA1407, SACE_4683)
- bioA (Adenosylmethionine-8-amino-7-oxononanoate aminotransferase (EC 2.6.1.62)): 3 of 3 genomes (Noca_3414, PPA0967, SACE_4684)
- bioY (Substrate-specific component BioY of biotin ECF transporter): 2 of 3 genomes (Noca_3349, PPA1400)
- bioM (ATPase component BioM of energizing module of biotin ECF transporter): 2 of 3 genomes (Noca_3350, PPA1399)
- bioN (Transmembrane component BioN of energizing module of biotin ECF transporter): 2 of 3 genomes (Noca_3351, PPA1398)
- bioF (8-amino-7-oxononanoate synthase (EC 2.3.1.47)): 2 of 3 genomes (Noca_3413, SACE_4685)
- bioD (Dethiobiotin synthetase (EC 6.3.3.3)): 2 of 3 genomes (Noca_3412, PPA0968)
- bioWF (Pimeloyl-CoA synthase (EC 6.2.1.14) / 8-amino-7-oxononanoate synthase (EC 2.3.1.47)): 1 of 3 genomes (PPA1866)

Regulog: BioQ - Frankineae/Propionibacterineae/Pseudonocardiaceae
Biological process: Biotin biosynthesis
Effector: Biotin
Regulator family: TetR
